Relations of Homo sapiens CD79A in Comparative Toxicogenomics Database, through Pathway Commons
Gene-to-gene relations here were derived automatically, often by joining two papers through a shared chemical. They need not mean that one gene acts on the other.

CD79A is affected by 2,3,7,8-tetrachlorodibenzodioxine [PMID 22574217]; 4,4'-sulfonyldiphenol [PMID 30616060]; CGP 52608 [PMID 28238834]; Flavonoids analog [PMID 15465739]; Licochalcone B [PMID 33647349]; all-trans-retinoic acid [PMID 33167477]; aristolochic acid A [PMID 33212167]; benzo[a]pyrene [PMID 27901495]; bortezomib [PMID 20977926]; carmustine [PMID 15980968]; ethyl methanesulfonate [PMID 23649840]; formaldehyde [PMID 23649840]; methyl methanesulfonate [PMID 23649840]; paracetamol [PMID 22230336]; polyphenol [PMID 15465739]; protein kinase inhibitor [PMID 28003376]; tamibarotene [PMID 17229644]; tris(2-butoxyethyl) phosphate [PMID 29024780]; valproic acid [PMID 29154799].
CD79A is in a complex with RORA.